# nicotinamide-D-ribonucleotide amidohydrolase
KEGG reaction R02322

Equation:
Nicotinamide D-ribonucleotide + H2O <=> Nicotinate D-ribonucleotide + Ammonia

Compounds:
* H2O (C00001, H2O)
* Ammonia (C00014, NH3)
* Nicotinamide D-ribonucleotide (C00455, C11H15N2O8P)
* Nicotinate D-ribonucleotide (C01185, C11H15NO9P)

Substrate-product pairs:
* Nicotinamide D-ribonucleotide / Nicotinate D-ribonucleotide (RC00100)

Pathways:
* Nicotinate and nicotinamide metabolism (map00760)
* Metabolic pathways (map01100)

Enzymes:
* nicotinamide-nucleotide amidase (EC 3.5.1.42)

Orthologs:
* nicotinamide-nucleotide amidase (pncC, K03742)
* nicotinamide-nucleotide amidase (pncC, K03743): E. coli pncC

Cross-references:
* RHEA: 12403
